Mechanistic aspects of CYP74 allene oxide synthases and related cytochrome P450 enzymes
Mechanistic aspects of CYP74 allene oxide synthases and related cytochrome P450 enzymes. Alan R. Brash. Phytochemistry. ;70(13-14):1522-1531. PMC2783490, F5

Homolytic cleavage of the fatty acid hydroperoxide and cyclization of the alkoxyl radical produces an epoxy allylic radical, readily converted to an epoxy allylic carbocation (middle box). A purely radical pathway can account for lyase activity via hemiacetal synthesis and its spontaneous cleavage to aldehydes (in blue). Alternatively, ionic intermediates (in red) can similarly account for lyase activity and are the preferred mechanistic route to allene oxide and divinyl ether. Although not illustrated, there is also the potential for epoxyalcohol synthesis through either radical or ionic pathways.
